Organism: Homo sapiens

Regulation collected from pathway and interaction resources:
- RLN2 (Prorelaxin H2) activates [this gene product] [CellCall, CellPhoneDB, CellTalkDB, Fantom5, Guide2Pharma, HPMR, HPRD, Ramilowski2015, SIGNOR, Wang, connectomeDB2020, iTALK, scConnect; PMID 11809971, 12506116, 15649866, 22973049, 18434306]
- RLN3 (Relaxin-3) activates [this gene product] [CellChatDB, CellPhoneDB, CellTalkDB, Fantom5, Guide2Pharma, HPMR, HPRD, Ramilowski2015, Wang, connectomeDB2020, iTALK, scConnect; PMID 12506116, 14522968, 15649866, 16365033, 25761609]
- RLN1 (Prorelaxin H1) activates [this gene product] [CellCall, CellChatDB, CellPhoneDB, CellTalkDB, Fantom5, Guide2Pharma, HPMR, HPRD, KEGG, Ramilowski2015, Wang, connectomeDB2020, iTALK, scConnect; PMID 11809971, 16411781, 25761609, 16]
- INSL3 (Insulin-like 3) activates [this gene product] [CellChatDB, CellTalkDB, Cellinker, scConnect; PMID 32103204, 25761609, 23303914]
- Signalling regulators without a cited paper, each acts on [this gene product]: INSL5 [CellChatDB]

Intercellular roles and location: cell surface, extracellular, plasma membrane, plasma membrane transmembrane, receptor, transmembrane

Target: RXFP1
Identifier: Q9HBX9
Protein name: Relaxin receptor 1